Reaction: D-galactose 1-epimerase
KEGG reaction R10619
Also called: aldose 1-epimerase

Equation
D-Galactose <=> alpha-D-Galactose

Compounds
  D-Galactose (C00124, C6H12O6)
  alpha-D-Galactose (C00984, C6H12O6)

Substrate-product pairs
  D-Galactose / alpha-D-Galactose (RC00563)

Pathways
  Galactose metabolism (map00052)
  Metabolic pathways (map01100)

Modules
  Galactose degradation, Leloir pathway, galactose => alpha-D-glucose-1P (M00632)

Enzymes
  aldose 1-epimerase (EC 5.1.3.3)

Orthologs
  aldose 1-epimerase (galM, GALM, K01785): human GALM; budding yeast GAL10; Arabidopsis AT3G01260, AT3G17940, AT3G47800, AT5G15140; E. coli galM, yihR

Comment
  beta-D-Galactose <=> alpha-D-Galactose

Cross-references
  RHEA: 28678
